EC 7.3.2.7: arsenite-transporting ATPase

Other names: arsenical pump-driving ATPase; arsenical resistance ATPase; arsenite-translocating ATPase
Class: Translocases (EC 7.-.-.-) > Catalysing the translocation of inorganic anions and their chelates (EC 7.3.-.-) > Linked to the hydrolysis of a nucleoside triphosphate (EC 7.3.2.-)
Reaction catalysed:
- arsenite(in) + ATP + H2O = arsenite(out) + ADP + phosphate + H(+)
Rhea reactions: arsenite(in) + ATP + H2O = arsenite(out) + ADP + phosphate + H(+) (RHEA:11348)
Comments:
- This bacterial transporter does not belong to the ABC superfamily, and instead is a member of its own family, referred to as the Ars family.
- The enzyme usually contains two subunits where one (with 12 membrane-spanning segments) forms the 'channel' part and the other (occurring in pairs peripherally to the membrane) contains the ATP-binding site.
- It forms an arsenite efflux pump that removes arsenite from the cytoplasm, and can also remove antimonite anions.
- Formerly EC 3.6.3.16.

Swiss-Prot proteins (11 in 9 organisms):
- Acidiphilium multivorum (strain DSM 11245 / JCM 8867 / NBRC 100883 / AIU 301): arsA (O50593)
- Aquifex aeolicus (strain VF5): arsA1 (O66908), arsA2 (O66674)
- Chlorobaculum tepidum (strain ATCC 49652 / DSM 12025 / NBRC 103806 / TLS) (Chlorobium tepidum): CT1945 (Q46366)
- Escherichia coli: arsA (P08690), arsA (P52145)
- Halobacterium salinarum (strain ATCC 700922 / JCM 11081 / NRC-1) (Halobacterium halobium): arsA (O52027)
- Methanocaldococcus jannaschii (strain ATCC 43067 / DSM 2661 / JAL-1 / JCM 10045 / NBRC 100440) (Methanococcus jannaschii): MJ1142 (Q58542)
- Methanothermobacter thermautotrophicus (strain ATCC 29096 / DSM 1053 / JCM 10044 / NBRC 100330 / Delta H) (Methanobacterium thermoautotrophicum): MTH_1511 (O27555)
- Prosthecochloris vibrioformis (Chlorobium vibrioforme): Q46465
- Synechocystis sp. (strain ATCC 27184 / PCC 6803 / Kazusa): sll0086 (Q55794)
